Ortholog: disintegrin and metalloproteinase domain-containing protein 7
KEGG ortholog K16071
Symbol: ADAM7
EC: 3.4.24.-

Functional classification:
  KEGG Orthology (KO) > Brite Hierarchies > Protein families: metabolism > Peptidases and inhibitors
  Peptidases and inhibitors > Metallo peptidases > Family M12: astacin/adamalysin family

Genes in model organisms:
  Homo sapiens (human): ADAM7
  Mus musculus (house mouse): Adam7
  Rattus norvegicus (rat): Adam7

References:
  Wei X et al. Analysis of the disintegrin-metalloproteinases family reveals ADAM29 and ADAM7 are often mutated in melanoma. Hum Mutat 32:E2148-75 (2011) doi:10.1002/humu.21477
